Pathway figure: From Synapses to Circuits, Astrocytes Regulate Behavior
Paper: From Synapses to Circuits, Astrocytes Regulate Behavior. Krissy A. Lyon, et al. Front Neural Circuits. 2021;15:786293. PMC8772456, F1

Caption: Astrocyte G-protein coupled receptor (GPCR) signaling. (A) A major communication pathway from neurons to astrocytes occurs through GPCRs expressed by astrocytes. (B) (1) Activation of astrocyte GPCRs (magenta) activate alpha subunits Gαq, Gαi, or Gαs. (2) Tools for astrocyte manipulation target these pathways. (3) Following Gq GPCR activation, the phospholipase C (PLC)/inositol 1,4,5-triphosphate (IP3) pathway and ITPR2 receptor activation induces release of calcium (Ca2+, yellow) from the endoplasmic reticulum (ER, white). All three G protein signaling pathways are known to increase calcium in astrocytes though the intracellular signaling pathways are not fully resolved (question mark). (4) Additional sources of calcium include calcium influx through ionotropic glutamate receptors α-amino-3-hydroxy-5-methyl-4-isoxazolepropionic acid receptor (AMPA) and N-methyl-d-aspartate receptor (NMDA); transient receptor potential (TRP) channels; store-operated calcium channels (SOC); and reversed operation of the Na+/Ca2+ exchanger (not shown). (5) Calcium is also released from mitochondria.
